# L-796449
Type: synthetic organic

Targets:
Peroxisome proliferator-activated receptor-β/δ [PPARD] (agonist, full agonist, non-selective; pKi 8.7; human; PMID 15293980, 10037770)
Peroxisome proliferator-activated receptor-γ [PPARG] (agonist, full agonist; pKi 8.7; human; PMID 10037770)